Caption: Topology of GR/Erg models in CEM C1–15 cells. Schematic representation of GR/Erg pathway in CEM-C1–15 cells. The nature of the topologies was based on previously established direct and indirect GR target models in CEM-C1–15 cells (Chen et al., ). GR autoregulation was not included in CEM-C1–15, Model 5 and Model 6 differ by the GR regulation on Erg induction, with Model 5 indicating Erg as a direct GR target (A) and Model 6 showing Erg as an indirect GR target where de novo protein synthesis is required for Erg induction (B).
Paper: Modeling the Mechanism of GR/c-Jun/Erg Crosstalk in Apoptosis of Acute Lymphoblastic Leukemia. Daphne Wei-Chen Chen, et al. Front Physiol. 2012;3:410. PMC3500877, F5
Pathway figure: Topology of GR/Erg models in CEM C1–15 cells
